Relations of Homo sapiens MIR589 in Comparative Toxicogenomics Database, through Pathway Commons

MIR589 is affected by benzo[a]pyrene [PMID 27901495]; ethanol [PMID 28545106]; paracetamol [PMID 28545106]; paraquat [PMID 25314302]; sodium arsenite [PMID 28972549, 34032870].